Pcdhb11
Organism: Mus musculus

Ligands in cell-cell communication lists:
Pcdhb11: listed by CellChatDB v2, ConnectomeDB2025; PCDH signalling; cell-cell contact; PMID 35253643, 32694982, 25171406
Pcdhb10: listed by CellChatDB v2; PCDH signalling; cell-cell contact; PMID 35253643, 32694982
Pcdhb12: listed by CellChatDB v2; PCDH signalling; cell-cell contact; PMID 35253643, 32694982
Pcdhb4: listed by CellChatDB v2; PCDH signalling; cell-cell contact; PMID 35253643, 32694982